Curated chemical-gene interactions, Comparative Toxicogenomics Database
Organism: Mus musculus

The compound affects the expression of mRNA:
- Abca1, Actb, Adam10, Ap1s1, Araf, Arf2, Arf3, Arf6, Arhgap5, Arnt, Atrx, Baz1b, Bcam, Bcl2l11, Bclaf1, Braf, Btg2, Capn1, Casp3, Casp9, Ccng1, Cd44, Cdkn1b, Crk, Crkl, Csnk2a1, Ctcfl, Cxxc1, Dapk1, Dhx9, Diaph1, Dnm1l, Dock1, Egfr, Ehmt2, Eif2ak4, Eif2s3x, Eif3a, Eif3c, Eif4g1, Elavl1, Elavl2, Elf2, Esr1, Etv5, Fmr1, Foxn3, Foxp1, Fus, Ghr, Gja1, Gna13, Gnaq, Gpbp1, Grb10, Gsk3b, H3f3c, Hif1a, Hipk2, Hsp90ab1, Hsp90b1, Igf1r, Igfbp5, Ikbkb, Il6, Itga5, Itgav, Jak1, Jun, Kcnab1, Kif1b, Kif5b, Klc1, Kras, Ksr1, Lims1, Lmnb1, Maf, Map3k3, Mapk14, Mapk8ip1, Mapk8ip3, Mknk1, Mlst8, Mmp14, Mos, Nucleolin, Nedd4, Nfia, Nfic, Pabpc1, Pdgfra, Pik3c2a, Pim1, Pla2g6, Ppp1r10, Ppp1r12a, Ppp2r3a, Ppp2r5a, Ppp2r5c, Ppp3r1, Prkab1, Prkab2, Prkacb, Prkar1b, Prkar2a, Prkci, Ptpn5, Ptprg, Pxn, Rab27a, Rapgef1, Rbbp4, Rhou, Rnd3, Rock1, Rps6ka3, Safb2, Sfpq, Shc1, Sin3b, Sirpa, Slmap, Smad3, Smc1a, Sptbn1, Stat5b, Tgfbr1, Tgfbr2, Tgfbr3, Tgs1, Timp2, Tiparp, Tnfrsf19, Trp53inp1, Trp63, Tspan5, Ttc3, Ube2h, Ugcg, Vcl, Vegfa, Xist, Ywhab, Ywhag, Zfpm1 (PMID 20829426)

The compound results in increased expression of mRNA:
- Akt1, Akt2, Bcl2l1, Ccnd2, Cdkn2a, Dlg4, Mapk8, Med1, Rarg, Sox4 (PMID 20829426)
- Ephx1 (PMID 22061827)

The compound results in increased expression of protein modified form:
- Casp2, Casp3 (PMID 20829426)

The compound results in increased expression of protein:
- Ephx1 (PMID 22061827)
- Pcna (PMID 20829426)

Interactions in context:
- CYP2E1 protein affects the susceptibility to the compound (PMID 18622027)
- EPHX1 protein results in increased metabolism of the compound (PMID 22061827)

Effects on cell and tissue processes:
- the compound results in increased apoptotic process, in Ovarian Follicle (PMID 26117601)

Compound: 4-vinyl-1-cyclohexene dioxide (MeSH C012606)
